5-(5-amino-3-(4-fluorophenyl)pyrazin-2-yl)-1-isopropylprydine-2(1H)-one
Macaca mulatta, Comparative Toxicogenomics Database, MeSH C524699

5-(5-amino-3-(4-fluorophenyl)pyrazin-2-yl)-1-isopropylprydine-2(1H)-one binds to protein:
- ADORA2A (PMID 18552135)
